Pathway figure: Activation of the NIK1‐mediated antiviral signalling and antiviral PTI
Paper: Virus perception at the cell surface: revisiting the roles of receptor‐like kinases as viral pattern recognition receptors. Ruan M. Teixeira, et al. Mol Plant Pathol. 2019 Sep;20(9):1196-1202. PMC6715618, Figure 1
Possible Homo sapiens genes, matched automatically to the figure's text: BAK1, SERPINB6, SPECC1, MAP2K4, CP

Caption: Activation of the NIK1‐mediated antiviral signalling and antiviral PTI. The viral single‐stranded DNA from begomoviruses replicates via double‐stranded DNA intermediates that are transcribed in the nucleus of infected plant cells (1). NSP binds to the nascent viral DNA and facilitates its movement to the cytoplasm via nuclear pores (2). At the cytosolic side, the NSP‐interacting GTPase (NIG) helps the release of NSP‐viral DNA complex from the nuclear pores into the cytoplasm (3) and then moves the viral DNA complex towards the cell periphery. MP associates with the endosomal synaptotagmin A (SYTA) and may interact directly with the NSP–viral DNA complex to move the viral DNA to plasmodesmata via an endocytic recyclizing pathway for the MP‐assisted cell‐to‐cell spread (4). In incompatible interactions, plant cells may elicit the translational control branch of the NIK1‐mediated antiviral signalling as an innate defence against DNA viruses (5). The mechanism of NIK1 transmembrane receptor activation is unknown, but we showed here that both RNA and DNA from infected plants activate the NIK1‐mediated antiviral signalling (6). As plant viruses depend on the insect‐vector‐induced mechanical injury for entry into the plant cells, endogenous DAMPs induced during infection may also activate the antiviral innate immune system (7). Upon activation, NIK1/NIK2 mediates the phosphorylation of RPL10 and subsequent translocation to the nucleus, where it interacts with LIMYB to fully repress the expression of translational machinery‐related genes [ribosome protein (RP) genes for instance] (8). Prolonged down‐regulation of translation‐related genes leads to global translation suppression, which also impairs viral mRNA (vmRNA) translation (9). In begomovirus–host compatible interactions, NSP binds to NIK1 and suppresses its activity, creating a favourable environment for virus infection (10). In the case of RNA and DNA viruses, replication and expression of viral genomes lead to the accumulation of non‐self DNA or RNA motifs (virus‐derived PAMPs, dsRNA, RNA and DNA), which may be recognized by PRRs that in turn heteromultimerize with co‐receptors (BAK1 or SERK1) to trigger antiviral PTI (11), which may also be activated by endogenous DAMPs (7). In any case, in RNA or DNA viruses, a successful infection implicates in the accumulation of viral effectors (e.g. CP from PPV and NSP from begomoviruses) to suppress PTI, leading to disease (12). In resistant genotypes, however, the resistance (R) proteins specifically recognize, directly or indirectly, the viral effectors, called avirulence (Avr) factors, activating ETI and conferring resistance (13). Adapted from Gouveia et al., .
